Relations of Homo sapiens ECE1 in PhosphoSitePlus, through Pathway Commons

ECE1 has its phosphorylation controlled by CSNK1A1 [PMID 12244060, 19651622, 21712546, 21983960, 22496350, 22617229 and 5 more]; CSNK2A1 [PMID 26543229, 32850305].